MNXR176373: DNA oxidative demethylase

Reaction: formaldehyde + CO2 + a nucleobase within DNA + succinate = 2-oxoglutarate + Methylated-DNA-Bases + O2
Not balanced or not checked.
Compounds:
- formaldehyde (MNXM1364673; chebi:16842), CH2O, charge 0, SMILES [H]C([H])=O
- CO2 (MNXM13; chebi:16526), CO2, charge 0, SMILES O=C=O
- a nucleobase within DNA (MNXM19994; metacycM:Nucleobases-in-DNA), H4*, charge 0, SMILES [H][*]([H])([H])[H]
- succinate (MNXM25; chebi:30031), C4H4O4, charge -2, SMILES O=C([O-])CCC(=O)[O-]
- 2-oxoglutarate (MNXM1368744; chebi:16810), C5H4O5, charge -2, SMILES O=C([O-])CCC(=O)C(=O)[O-]
- Methylated-DNA-Bases (MNXM730256; seedM:cpd27510), CH3*, charge 0, SMILES [*]C([H])([H])[H]
- O2 (MNXM735438; chebi:15379), O2, charge 0, SMILES O=O
EC numbers: 1.14.11.33 (DNA oxidative demethylase)

The same reaction in each source database:
- ModelSEED rxn22814 (DNA oxidative demethylase; RXN-12353.c; alkB (gene name); alkylated DNA repair protein; alpha-ketoglutarate-dependent dioxygenase ABH1; methyl DNA-base, 2-oxoglutarate:oxygen oxidoreductase (formaldehyde-forming)): O2 + 2-Oxoglutarate + Methylated-DNA-Bases = CO2 + Succinate + Formaldehyde + Nucleobases-in-DNA
